Pathway: L-valine biosynthesis
Organism: Acidithiobacillus ferrooxidans (strain ATCC 53993 / BNL-5-31) (Leptospirillum ferrooxidans (ATCC 53993))

Class: Amino-acid biosynthesis

Sub-pathway: L-valine from pyruvate
Step 2 of 4: Ketol-acid reductoisomerase (NADP(+)), gene ilvC (Lferr_0894), UniProt B5EP52, EC 1.1.1.86
  (2R)-2,3-dihydroxy-3-methylbutanoate + NADP(+) = (2S)-2-acetolactate + NADPH + H(+) [RHEA:22068]
  (2R,3R)-2,3-dihydroxy-3-methylpentanoate + NADP(+) = (S)-2-ethyl-2-hydroxy-3-oxobutanoate + NADPH + H(+) [RHEA:13493]
  Cofactors: Mg(2+)
  Evidence for the pathway: by sequence model
